Operon: dcuD
Organism: Escherichia coli K-12 MG1655
Source: RegulonDB 14.5
Location: 3374869-3376236, forward strand
Promoter sequences: the transcription start is the capital letter

Genes in order:
1. dcuD (b3227): putative transporter DcuD

Transcription units:
- dcuD, from promoter dcuDp1 (sigma70), start -103 from dcuD, sequence tacaaaataatcataagcgcatattttttaatgaaaaatcacctcacctacaattaaaaaCacgacatccgcaccataaat; repressed by PhoP-phosphorylated. Weak evidence.
- dcuD, from promoter dcuDp2 (sigma54), start -286 from dcuD, sequence acatcctatcacaggattgaaagtaggggaaaatggcagggttttctctttgtgcctcatCattaccataattaacggaat; activated by IHF. Weak evidence, PMID 0010525738.
